EFHD2 (EF-hand domain family member D2)
Homo sapiens, PhosphoSitePlus regulatory sites

Protein type: Calcium-binding
UniProt: Q96C19

Modified sites with a known effect (1):
- S183 phosphorylation: RLSEIDVsSEGVKGA | function: protein conformation | process: cytoskeletal reorganization | note: cofilin-induced actin depolymerization, modulates cofilin distribution to the leading edges of lamellipodia induced by EGF, regulation of lamellipodia dynamics; re-orientation of actin-binding sites, reduction in actin-bundling activity | PMID 23959172; 28011271
